pyruvate/proton symporter
KEGG ortholog K23676
Symbol: btsT

## Pathways
* Two-component system (map02020)

## Functional classification
* KEGG Orthology (KO) > Brite Hierarchies > Protein families: signaling and cellular processes > Transporters
* Transporters > Other transporters > Electrochemical potential-driven transporters

## Genes in model organisms
* Escherichia coli K-12 MG1655: btsT
* Pseudomonas aeruginosa PAO1: PA4606

## Cross-references
* COG: COG1966
* TC: 2.A.114.1.9 2.A.114.1.10

## References
* Kristoficova I et al. BtsT, a Novel and Specific Pyruvate/H(+) Symporter in Escherichia coli. J Bacteriol 200:e00599-17 (2018) PMID:29061664
